Pathway figure: Janus Kinase/STAT3 Pathway in Hematologic Malignancies With an Emphasis on Epigenetics
Paper: The Role of Janus Kinase/STAT3 Pathway in Hematologic Malignancies With an Emphasis on Epigenetics. Elham Zeinalzadeh, et al. Front Genet. 2021;12:703883. PMC8725977, F3

Caption: Methylation and its function in the genome of healthy and cancer cells. Cytosine methylation in cells is regulated by DNA methyltransferases (DNMTs). By switching methyl groups from S-adenosylmethionine (SAM) to S-adenosylhomocysteine (SAH), methylation is done in the CPG Islands in the promoter of genes. Normal cell promoters are immune to methylation, resulting in gene transcription. However, in mutant and cancerous cells in the promoter regions of the genes, hypermethylation is done and inhibits the transcription of such genes, such as tumor suppressor genes, as a result of gene silencing.
